RHEA:53948: [butirosin acyl-carrier protein]--L-glutamate ligase

Enzyme classification: EC 6.2.1.39, [butirosin acyl-carrier protein]--L-glutamate ligase
Equation: holo-[BtrI ACP] + L-glutamate + ATP = gamma-L-glutamyl-[BtrI ACP] + ADP + phosphate
Left side:
- holo-[BtrI ACP]: GENERIC:13741; reactive part O-(pantetheine-4'-phosphoryl)-L-serine residue (CHEBI:64479)
- L-glutamate [L-glutamate(1−)]: CHEBI:29985; formula C5H8NO4, charge -1; SMILES [NH3+][C@@H](CCC(=O)[O-])C(=O)[O-]
- ATP [ATP(4−)]: CHEBI:30616; formula C10H12N5O13P3, charge -4; SMILES Nc1ncnc2c1ncn2[C@@H]1O[C@H](COP(=O)([O-])OP(=O)([O-])OP(=O)([O-])[O-])[C@@H](O)[C@H]1O
Right side:
- gamma-L-glutamyl-[BtrI ACP]: GENERIC:13742; reactive part O-[S-gamma-L-glutamylpantetheine-4'-phosphoryl]serine residue (CHEBI:137996)
- ADP [ADP(3−)]: CHEBI:456216; formula C10H12N5O10P2, charge -3; SMILES Nc1ncnc2c1ncn2[C@@H]1O[C@H](COP(=O)([O-])OP(=O)([O-])[O-])[C@@H](O)[C@H]1O
- phosphate [hydrogenphosphate]: CHEBI:43474; formula HO4P, charge -2; SMILES O=P([O-])([O-])O
Reaction SMILES (left to right): *N[C@@H](COP(=O)([O-])OCC(C)(C)[C@@H](O)C(=O)NCCC(=O)NCCS)C(*)=O.[NH3+][C@@H](CCC(=O)[O-])C(=O)[O-].NC1=NC=NC2=C1N=CN2[C@@H]1O[C@H](COP(=O)([O-])OP(=O)([O-])OP(=O)([O-])[O-])[C@@H](O)[C@H]1O>>*N[C@@H](COP(=O)([O-])OCC(C)(C)[C@@H](O)C(=O)NCCC(=O)NCCSC(=O)CC[C@H]([NH3+])C(=O)[O-])C(*)=O.NC1=NC=NC2=C1N=CN2[C@@H]1O[C@H](COP(=O)([O-])OP(=O)([O-])[O-])[C@@H](O)[C@H]1O.O=P([O-])([O-])O
Status: approved, chemically balanced.
Cross-references: MetaCyc RXN-13213; KEGG R08905

Enzymes curated in Swiss-Prot (1 proteins, 1 organisms):
- Niallia circulans (Bacillus circulans): btrJ, [Butirosin acyl-carrier protein]--L-glutamate ligase (Q4H4E7; experimental; PMID:15975512)

Literature: PMID:15975512, PMID:17462573
